Candidate Homo sapiens genes, from OCR of the figure and alias matching: CTNNB1, KLF2, CELSR1, GATA2, VANGL2, UGDH, FOXC2, PROX1, GATA4, TBX5, NFATC1, EPHB4, EFNB2, ITGA9, SDC4, PECAM1

Caption: An integrated model for valve development. A model of the various molecules that regulate valve morphogenesis and their functional relationships. Oscillatory shear stress activates Klf2 expression and its downstream target genes during cardiac valve development in zebrafish and mice. During lymphatic valve development, oscillatory shear stress enhances the expression of multiple molecules, such as ITGA9, ephrin-B2 (EFNB2), GATA2, FOXC2, CX37 and β-catenin (CTNNB1). Oscillatory shear stress also antagonizes CX43 expression. β-catenin is upstream of GATA2 and FOXC2. Shear-stress-activated GATA2 is upstream of FOXC2 and ITGA9. PROX1 expression is not regulated by oscillatory shear stress. However, both GATA2 and β-catenin could enhance PROX1 expression in an oscillatory-shear-stress-independent manner. CX37 regulates NFATC1 activity through the calcineurin (Cn) signaling pathway. Laminar shear stress inhibits the planar cell polarity molecules VANGL2 and CELSR1 through syndecan-4 (SDC4). PECAM1 acts in parallel with SDC4 to regulate the reorientation of valve-forming endothelial cells.
Paper: Intraluminal valves: development, function and disease. Xin Geng, et al. Dis Model Mech. 2017 Nov 1;10(11):1273-1287. PMC5719258, F5
Pathway figure: An integrated model for valve development
